Reaction: H2O + 2,5-Dichloro-carboxymethylenebut-2-en-4-olide <-> 2,5-Dichloro-4-oxohex-2-enedioate (SABIO-RK)